Reaction: D-alanine (MNXM1105731) + L-glutamine (MNXM37) = gamma-L-glutamyl-D-alanine (MNXM1105816) + NH4(+) (MNXM729302)
Mass and charge balanced.
Compounds:
- D-alanine (MNXM1105731; chebi:57416), C3H7NO2, charge 0, SMILES C[C@@H]([NH3+])C(=O)[O-]
- L-glutamine (MNXM37; chebi:58359), C5H10N2O3, charge 0, SMILES NC(=O)CC[C@H]([NH3+])C(=O)[O-]
- gamma-L-glutamyl-D-alanine (MNXM1105816; chebi:57915), C8H13N2O5, charge -1, SMILES C[C@@H](NC(=O)CC[C@H]([NH3+])C(=O)[O-])C(=O)[O-]
- NH4(+) (MNXM729302; chebi:28938), H4N, charge 1, SMILES [H][N+]([H])([H])[H]

The same reaction in each source database:
- KEGG: D-Alanine + L-Glutamine <=> Ammonia + gamma-L-Glutamyl-D-alanine
- MetaCyc: L-glutamine + D-alanine => gamma-L-glutamyl-D-alanine + ammonium
- Rhea: D-alanine + L-glutamine = gamma-L-glutamyl-D-alanine + NH4(+)
- ModelSEED: L-Glutamine + D-Alanine = NH3 + gamma-L-Glutamyl-D-alanine
- ModelSEED: L-Glutamine + D-Alanine = gamma-L-Glutamyl-D-alanine + NH4+

Names: L-glutamine:D-alanine gamma-glutamyltransferase; L-Glutamine:D-alanine gamma-glutamyltransferase; D-alanine gamma-glutamyltransferase; R01149
EC numbers: 2.3.2.14 (D-alanine gamma-glutamyltransferase)
Source identifiers: KEGG R01149, MetaCyc D-ALANINE-GAMMA-GLUTAMYLTRANSFERASE-RXN, Rhea 23556, ModelSEED rxn00850, ModelSEED rxn44396
MetaNetX MNXR106842
